Golgi apparatus;Nucleoli;Nucleoplasm
Organism: Homo sapiens
Source: HPA subcellular, main location

Members (3):
- ARFIP2, DDX54, SYCE3